stellata-2,6,19-triene + 3 reduced [NADPH--hemoprotein reductase] + 3 O2 = stellatate + 3 oxidized [NADPH--hemoprotein reductase] + 4 H2O + 4 H(+)
Rhea reaction RHEA:66712

Left side:
- stellata-2,6,19-triene: CHEBI:138048; formula C25H40, charge 0; SMILES C=C(C)[C@H]1CC[C@]2(C)[C@@H]1CC[C@]1(C)C/C=C(\C)CC/C=C(\C)CC[C@H]12
- 3 x reduced [NADPH--hemoprotein reductase]: GENERIC:11964; reactive part FMNH2 (CHEBI:57618)
- 3 x O2 [dioxygen]: CHEBI:15379; formula O2, charge 0; SMILES O=O
Right side:
- stellatate: CHEBI:167454; formula C25H37O2, charge -1; SMILES C=C(C)[C@H]1CC[C@]2(C)[C@@H]1CC[C@]1(C)C/C=C(\C(=O)[O-])CC/C=C(\C)CC[C@H]12
- 3 x oxidized [NADPH--hemoprotein reductase]: GENERIC:11965; reactive part FMN (CHEBI:58210)
- 4 x H2O [water]: CHEBI:15377; formula H2O, charge 0; SMILES O
- 4 x H(+) [hydron]: CHEBI:15378; formula H, charge 1; SMILES [H+]
Reaction SMILES (left to right): [H][C@@]12CC/C(C)=C/CC/C(C)=C/C[C@@]1(C)CC[C@]1([H])[C@@H](C(=C)C)CC[C@@]21C.CC1=C(C)C=C2C(=C1)NC1=C(NC(=O)NC1=O)N2C[C@H](O)[C@H](O)[C@H](O)COP(=O)([O-])[O-].CC1=C(C)C=C2C(=C1)NC1=C(NC(=O)NC1=O)N2C[C@H](O)[C@H](O)[C@H](O)COP(=O)([O-])[O-].CC1=C(C)C=C2C(=C1)NC1=C(NC(=O)NC1=O)N2C[C@H](O)[C@H](O)[C@H](O)COP(=O)([O-])[O-].O=O.O=O.O=O>>[H][C@@]12CC/C(C)=C/CC/C(C(=O)[O-])=C/C[C@@]1(C)CC[C@]1([H])[C@@H](C(=C)C)CC[C@@]21C.CC1=C(C)C=C2C(=C1)/N=C1/C(=O)[N-]C(=O)N=C1N2C[C@H](O)[C@H](O)[C@H](O)COP(=O)([O-])[O-].CC1=C(C)C=C2C(=C1)/N=C1/C(=O)[N-]C(=O)N=C1N2C[C@H](O)[C@H](O)[C@H](O)COP(=O)([O-])[O-].CC1=C(C)C=C2C(=C1)/N=C1/C(=O)[N-]C(=O)N=C1N2C[C@H](O)[C@H](O)[C@H](O)COP(=O)([O-])[O-].[H]O[H].[H]O[H].[H]O[H].[H]O[H].[H+].[H+].[H+].[H+]
Status: approved, chemically balanced.
Cross-references: MetaCyc RXN-19730

Enzymes curated in Swiss-Prot (1 proteins, 1 organisms):
- Emericella variicolor (Aspergillus stellatus): Stl-P450, Stellatic acid synthase (A0A0P0ZEA9; physiological direction left-to-right; experimental; PMID:26351860)

Literature: PMID:26351860
